Organism: Escherichia coli K-12 MG1655
General function: positive regulation of transcription, DNA-templated
Specific function: Inhibits RpoS proteolysis by regulating RssB activity, thereby increasing the stability of the sigma stress factor RpoS during magnesium starvation. May also be involved in the early steps of isoprenoid biosynthesis, possibly through its role as RssB regulator.

## Gene Ontology
Function: anti-sigma factor antagonist activity; cellular response to acidic pH; cellular response to magnesium starvation; cytoplasm; negative regulation of protein catabolic process; positive regulation of transcription, DNA-templated

Protein: Anti-adapter protein IraM (iraM, b1160, UniProt P75987)